Central nervous system effects of 5-HT7 receptors: a potential target for neurodegenerative diseases
Central nervous system effects of 5-HT7 receptors: a potential target for neurodegenerative diseases. Alejandro Quintero-Villegas, et al. Mol Med. 2022;28:70. PMC9208181, F1

5-HT7 and 5-HT1A receptor signaling pathways and oligo/heterodimer formation. 5-HT7 receptor monomers (in yellow) can form homodimers or homoligomers, with the same signaling pathways and cellular effects. 5-HT7 can also form heterodimers or heteroligomers with 5-HT1A (in teal), resulting in the inhibition of the 5-HT1Asignaling pathway, with no net effect downstream of 5-HT7. When activated, 5-HT7 activates Gas (canonical pathway) with a subsequent signaling cascade that results in the activation of ERK (also known as MAPK) and Akt; in contrast, the activation of Ga12 activates mTOR and different Rho family small GTPases. As illustrated, the phosphorylation of Trkb is mediated by both G proteins. AC adenylate cyclase, cAMP cyclic adenosine monophosphate, Cdc42 cell division control protein 42 homolog, ERK extracellular signal-regulated kinases, MAPK mitogen-activated protein kinases, mTOR mammalian target of rapamycin, Trkb Tropomyosin receptor kinase B

Text mining of the figure suggests these Homo sapiens genes: MTOR, RHO, CDC42
